Curated chemical-gene interactions, Comparative Toxicogenomics Database
Organism: Homo sapiens

The compound results in decreased expression of protein:
- CDK2, CDK4 (PMID 37423554)
- BCL2 (PMID 29333179)

The compound results in increased cleavage of protein:
- CASP3, PARP1 (PMID 29333179)

The compound binds to protein:
- CDK2, CDK4 (PMID 37423554)

The compound results in increased phosphorylation of protein:
- H2AX (PMID 37423554)

Interactions in context:
- the compound results in decreased expression of and results in decreased phosphorylation of AKT1 protein (PMID 37423554)
- CYP3A4 protein results in increased chemical synthesis of the compound (PMID 25451576)
- the compound inhibits the reaction [Lipopolysaccharides results in decreased expression of HMOX1 protein] (PMID 38692452)
- the compound inhibits the reaction [Lipopolysaccharides results in increased expression of KEAP1 protein] (PMID 38692452)
- 2-(1,3-benzodioxol-5-yl)-N-(5-methyl-4-(1-(2-methylbenzoyl)-2,3-dihydroindol-5-yl)-1,3-thiazol-2-yl)acetamide inhibits the reaction [the compound inhibits the reaction [Lipopolysaccharides results in increased phosphorylation of MAPK1 protein]] (PMID 38692452)
- the compound inhibits the reaction [Lipopolysaccharides results in increased phosphorylation of MAPK1 protein] (PMID 38692452)
- 2-(1,3-benzodioxol-5-yl)-N-(5-methyl-4-(1-(2-methylbenzoyl)-2,3-dihydroindol-5-yl)-1,3-thiazol-2-yl)acetamide inhibits the reaction [the compound inhibits the reaction [Lipopolysaccharides results in increased phosphorylation of MAPK3 protein]] (PMID 38692452)
- the compound inhibits the reaction [Lipopolysaccharides results in increased phosphorylation of MAPK3 protein] (PMID 38692452)
- the compound inhibits the reaction [Lipopolysaccharides affects the localization of NFE2L2 protein] (PMID 38692452)

Effects on cell and tissue processes:
- the compound results in increased apoptotic process, in MDA-MB-231 Cells (PMID 29333179)
- the compound results in increased apoptotic process, in MCF-7 Cells (PMID 29333179)
- [the compound results in decreased cell growth] which results in decreased bone resorption, in MDA-MB-231 Cells (PMID 29333179)
- the compound results in decreased cell chemotaxis, in MDA-MB-231 Cells (PMID 29333179)
- the compound results in decreased cell chemotaxis, in MCF-7 Cells (PMID 29333179)
- the compound results in decreased cell growth, in MDA-MB-231 Cells (PMID 29333179)
- the compound results in decreased cell migration, in MDA-MB-231 Cells (PMID 29333179)
- the compound results in decreased cell migration, in MCF-7 Cells (PMID 29333179)
- the compound results in decreased cell population proliferation, in MDA-MB-231 Cells (PMID 29333179)
- the compound results in decreased cell population proliferation, in MCF-7 Cells (PMID 29333179)
- benzyloxycarbonylvalyl-alanyl-aspartyl fluoromethyl ketone inhibits the reaction [the compound results in decreased cellular metabolic process], in MDA-MB-231 Cells (PMID 29333179)
- benzyloxycarbonylvalyl-alanyl-aspartyl fluoromethyl ketone inhibits the reaction [the compound results in decreased cellular metabolic process], in MCF-7 Cells (PMID 29333179)
- the compound results in decreased cellular metabolic process, in Breast, Cell Line, Tumor (PMID 26219228)
- the compound results in decreased cellular metabolic process, in Hep G2 Cells (PMID 26389520)
- the compound results in decreased cellular metabolic process, in Liver, Cell Line, Tumor (PMID 26389520)
- the compound results in decreased cellular metabolic process, in MDA-MB-231 Cells (PMID 29333179)
- the compound results in decreased cellular metabolic process, in MCF-7 Cells (PMID 29333179)
- [the compound affects mitotic cell cycle process] which results in increased G2/M transition of mitotic cell cycle, in MDA-MB-231 Cells (PMID 29333179)
- [the compound affects mitotic cell cycle process] which results in increased G2/M transition of mitotic cell cycle, in MCF-7 Cells (PMID 29333179)
- the compound affects mitotic cell cycle process, in MDA-MB-231 Cells (PMID 29333179)
- the compound affects mitotic cell cycle process, in MCF-7 Cells (PMID 29333179)
- [the compound affects mitotic cell cycle process] which results in decreased mitotic G1 phase, in MDA-MB-231 Cells (PMID 29333179)
- [the compound affects mitotic cell cycle process] which results in decreased mitotic G1 phase, in MCF-7 Cells (PMID 29333179)
- the compound results in increased negative regulation of cell population proliferation, in Urinary Bladder, Cell Line, Tumor (PMID 37423554)

Compound: liensinine (MeSH C080095)
